Organism: Arabidopsis thaliana
Source: ATRM (Arabidopsis Transcriptional Regulatory Map)

Activated targets (1):
- ATHB-7 (AT2G46680), homeobox 7: PMID 17662035

Regulon: BZIP17 regulon
Regulator gene: AT2G40950, Basic-leucine zipper (bZIP) transcription factor family protein
